Organism: Bacillus subtilis 168
Source: SubtiWiki

Genes in order:
1. divIB (BSU_15240): cell-division protein, member of the divisome
2. ylxW (BSU_15250): unknown
3. ylxX (BSU_15260): unknown
4. sbp (BSU_15270): unknown

Sigma factor: sigA, sigE, sigM
Repressed by: spoIIID
Negative regulation: stringent response

Operon: divIB to sbp operon
